KCNJ12 (potassium inwardly-rectifying channel, subfamily J, member 12)
Signalling relations curated in SPIKE. Organism: Homo sapiens.

Interacts with: DTNA (IP) [PMID 16713569]